CYP4Z1 (Homo sapiens): relations recorded in Recon X
These relations were computed from reaction records, so a cited paper may support only one of the underlying steps.

CYP4Z1 catalyses a step that follows the step catalysed by ACSL1 [PMID 9694844, 9784915]; ACSL3 [PMID 9694844, 9784915]; ACSL4 [PMID 9694844, 9784915]; ACSL5 [PMID 9694844, 9784915]; EPHX1; HSD17B2 [PMID 8099587, 9380738]; HSD17B7 [PMID 9380738, 12732193]; SLC27A2 [PMID 9694844, 9784915]; STS [PMID 2668275, 6957717, 10337002, 12038704].
CYP4Z1 catalyses a step that precedes the step catalysed by ACSL1 [PMID 9694844, 9784915]; ACSL3 [PMID 9694844, 9784915]; ACSL4 [PMID 9694844, 9784915]; ACSL5 [PMID 9694844, 9784915]; EPHX1; SLC27A2 [PMID 9694844, 9784915].
CYP4Z1 controls consumption of 17beta-estradiol [PMID 9380738]; arachidonate [PMID 8651708]; benzo[a]pyrene; dibenzo[a,l]pyrene; estrone [PMID 10337002, 12038704].
CYP4Z1 controls production of 11,12-EET [PMID 8651708]; 14,15-EET [PMID 8651708]; 16alpha-hydroxyestrone [PMID 10337002, 12038704]; 2-hydroxy-17beta-estradiol [PMID 9380738]; 5,6-EET [PMID 8651708]; 8,9-EET [PMID 8651708]; FAD [PMID 8651708].